Pathway figure: Metabolic pathway overview for ethylene glycol (EG) production from xylose through the modified Dahms pathway, its enzymatic steps and pathway deviation to produce glycolic acid (GA)
Paper: Engineering Komagataella phaffii for ethylene glycol production from xylose. Clara Vida G. C. Carneiro, et al. AMB Express. 2024;14(NA). PMC11608209, F1

Caption: Metabolic pathway overview for ethylene glycol (EG) production from xylose through the modified Dahms pathway, its enzymatic steps and pathway deviation to produce glycolic acid (GA). The numbers in purple represent each reaction that leads to EG production, and gray to GA: 1—xylose dehydrogenase (XDH); 2—xylonolactonase (XLA); 3—xylonate dehydratase (XD); 4—aldolase (ALDO); 5—aldehyde reductase (ALDR); 6—aldehyde dehydrogenase (ALDH). The names in italics describe the genes overexpressed in K. phaffii in this study
